lia operon protein LiaH
KEGG ortholog K11620
Symbol: liaH

## Pathways
* Two-component system (map02020)

## Genes in model organisms
* Bacillus subtilis subsp. subtilis 168: liaH

## Cross-references
* COG: COG1842

## References
* Mascher T et al. Antibiotic-inducible promoter regulated by the cell envelope stress-sensing two-component system LiaRS of Bacillus subtilis. Antimicrob Agents Chemother 48:2888-96 (2004) PMID:15273097 [Bacillus]
* Hyyrylainen HL et al. Transcriptome analysis of the secretion stress response of Bacillus subtilis. Appl Microbiol Biotechnol 67:389-96 (2005) PMID:15856219 [Bacillus]
